Reaction: 4-hydroxy-5-methyl-3-2H-furanone (MNXM1370624) + acetaldehyde (MNXM75) = (2E)-2-ethylidene-4-hydroxy-5-methylfuran-3(2H)-one (MNXM9403) + H2O (WATER)
Mass and charge balanced.
Compounds:
- 4-hydroxy-5-methyl-3-2H-furanone (MNXM1370624; seedM:cpd15486), C5H6O3, charge 0, SMILES CC1OC=C(O)C1=O
- acetaldehyde (MNXM75; chebi:15343), C2H4O, charge 0, SMILES CC=O
- (2E)-2-ethylidene-4-hydroxy-5-methylfuran-3(2H)-one (MNXM9403; chebi:137994), C7H8O3, charge 0, SMILES C/C=C1/OC(C)=C(O)C1=O
- H2O (WATER; mnx:WATER), H2O, charge 0, SMILES [H]O[H]

The same reaction in each source database:
- ModelSEED: H+ + Acetaldehyde + 4-hydroxy-5-methyl-3-2H-furanone = H2O + (2E)-2-ethylidene-4-hydroxy-5-methyl-3(2H)-furanone

Names: RXN-9560.c

Source identifiers: ModelSEED rxn25665
MetaNetX MNXR197173
